MetaCyc pathway class: dTDP-sugar Biosynthesis

ModelSEED biochemistry holds 61 reactions in this class.

Broader classes: Sugar Nucleotide Biosynthesis; Sugar Biosynthesis; Carbohydrate Biosynthesis

Pathways whose reactions all fall in this class (22):
- dTDP-α-D-mycaminose biosynthesis (5 reactions)
- dTDP-β-L-4-epi-vancosamine biosynthesis (8 reactions)
- dTDP-β-L-digitoxose biosynthesis (8 reactions)
- dTDP-β-L-evernitrose biosynthesis (4 reactions)
- dTDP-3-acetamido-α-D-fucose biosynthesis (5 reactions)
- dTDP-3-acetamido-3,6-dideoxy-α-D-glucose biosynthesis (5 reactions)
- dTDP-4-O-demethyl-β-L-noviose biosynthesis (3 reactions)
- dTDP-6-deoxy-α-D-allose biosynthesis (4 reactions)
- dTDP-D-β-fucofuranose biosynthesis (4 reactions)
- dTDP-D-desosamine biosynthesis (6 reactions)
- dTDP-D-forosamine biosynthesis (10 reactions)
- dTDP-D-olivose, dTDP-D-oliose and dTDP-D-mycarose biosynthesis (9 reactions)
- dTDP-D-ravidosamine and dTDP-4-acetyl-D-ravidosamine biosynthesis (6 reactions)
- dTDP-L-daunosamine biosynthesis (5 reactions)
- dTDP-L-megosamine biosynthesis (8 reactions)
- dTDP-L-mycarose biosynthesis (9 reactions)
- dTDP-L-olivose biosynthesis (7 reactions)
- dTDP-L-rhamnose biosynthesis (2 reactions)
- dTDP-N-acetylthomosamine biosynthesis (4 reactions)
- dTDP-N-acetylviosamine biosynthesis (4 reactions)
- superpathway of dTDP-glucose-derived antibiotic building blocks biosynthesis (26 reactions)
- superpathway of dTDP-glucose-derived O-antigen building blocks biosynthesis (15 reactions)